dactolisib
Homo sapiens, Comparative Toxicogenomics Database, MeSH C531198

Dactolisib results in decreased phosphorylation of protein:
- AKT1, RPS6KB1 (PMID 21464613)
- EIF4EBP1, RPS6 (PMID 21372221)
- CCND1 (PMID 23651616)

Dactolisib affects the expression of protein:
- BCL2L1, BCL2L11, MCL1 (PMID 25640480)

Dactolisib results in increased cleavage of protein:
- CASP3, CASP9 (PMID 23151917)
- PARP1 (PMID 21464613)

Dactolisib results in decreased expression of protein modified form:
- AKT1 (PMID 19435893)
- RB1 (PMID 23651616)

Dactolisib results in decreased expression of protein:
- BIRC5 (PMID 22729845)
- SQSTM1 (PMID 23151917)

Dactolisib affects the localization of protein:
- CTSB (PMID 23151917)
- MAP1LC3A (PMID 23651616)

Dactolisib results in increased activity of protein:
- CASP3 (PMID 21372221)

Dactolisib results in increased expression of protein:
- CDKN1A (PMID 23651616)

Dactolisib results in decreased activity of protein:
- HSF1 (PMID 34170685)

Dactolisib results in increased metabolism of protein:
- MAP1LC3A (PMID 23651616)

Interactions in context:
- dactolisib inhibits the reaction [EGF protein results in increased phosphorylation of AKT1 protein] (PMID 24758408)
- mirdametinib promotes the reaction [dactolisib results in decreased phosphorylation of AKT1 protein] (PMID 22415236)
- Chloroquine promotes the reaction [dactolisib affects the folding of and results in increased activity of BAX protein] (PMID 23151917)
- dactolisib affects the folding of and results in increased activity of BAX protein (PMID 23151917)
- dactolisib promotes the reaction [Chloroquine affects the folding of and results in increased activity of BAX protein] (PMID 23151917)
- Chloroquine promotes the reaction [dactolisib results in increased cleavage of CASP3 protein] (PMID 23151917)
- dactolisib promotes the reaction [Chloroquine results in increased cleavage of CASP3 protein] (PMID 23151917)
- Chloroquine promotes the reaction [dactolisib results in increased cleavage of CASP9 protein] (PMID 23151917)
- dactolisib promotes the reaction [Chloroquine results in increased cleavage of CASP9 protein] (PMID 23151917)
- [Chloroquine co-treated with dactolisib] affects the localization of CTSB protein (PMID 23151917)
- EIF4EBP1 protein modified form results in increased susceptibility to dactolisib (PMID 21372221)
- Ku 0063794 inhibits the reaction [dactolisib results in decreased phosphorylation of EIF4EBP1 protein] (PMID 22415236)
- mirdametinib promotes the reaction [dactolisib results in decreased phosphorylation of EIF4EBP1 protein] (PMID 22415236)
- dactolisib promotes the reaction [mirdametinib results in decreased phosphorylation of MAPK1 protein] (PMID 22415236)
- dactolisib promotes the reaction [mirdametinib results in decreased phosphorylation of MAPK3 protein] (PMID 22415236)
- [dactolisib co-treated with (+)-JQ1 compound] affects the expression of MCL1 protein (PMID 25640480)
- OGT mutant form results in increased susceptibility to dactolisib (PMID 23029544)
- PIK3CA results in decreased susceptibility to dactolisib (PMID 21633166)
- PIK3CA results in increased susceptibility to dactolisib (PMID 21372221)
- PTEN gene mutant form results in increased susceptibility to dactolisib (PMID 21372221)
- mirdametinib promotes the reaction [dactolisib results in decreased phosphorylation of RPS6 protein] (PMID 22415236)
- bafilomycin A1 inhibits the reaction [dactolisib results in decreased expression of SQSTM1 protein] (PMID 23151917)
- Chloroquine inhibits the reaction [dactolisib results in decreased expression of SQSTM1 protein] (PMID 23651616)

Effects on cell and tissue processes:
- 6-hydroxy-2,5,7,8-tetramethylchroman-2-carboxylic acid inhibits the reaction [Chloroquine promotes the reaction [dactolisib results in increased apoptotic process]], in Brain, Cell Line, Tumor (PMID 23151917)
- 6-hydroxy-2,5,7,8-tetramethylchroman-2-carboxylic acid inhibits the reaction [dactolisib promotes the reaction [Chloroquine results in increased apoptotic process]], in Brain, Cell Line, Tumor (PMID 23151917)
- 6-hydroxy-2,5,7,8-tetramethylchroman-2-carboxylic acid inhibits the reaction [dactolisib results in increased apoptotic process], in Brain, Cell Line, Tumor (PMID 23151917)
- Acetylcysteine inhibits the reaction [Chloroquine promotes the reaction [dactolisib results in increased apoptotic process]], in Brain, Cell Line, Tumor (PMID 23151917)
- Acetylcysteine inhibits the reaction [dactolisib promotes the reaction [Chloroquine results in increased apoptotic process]], in Brain, Cell Line, Tumor (PMID 23151917)
- Acetylcysteine inhibits the reaction [dactolisib results in increased apoptotic process], in Brain, Cell Line, Tumor (PMID 23151917)
- aloxistatin inhibits the reaction [Chloroquine promotes the reaction [dactolisib results in increased apoptotic process]], in Brain, Cell Line, Tumor (PMID 23151917)
- aloxistatin inhibits the reaction [dactolisib promotes the reaction [Chloroquine results in increased apoptotic process]], in Brain, Cell Line, Tumor (PMID 23151917)
- [bafilomycin A1 co-treated with dactolisib] results in increased apoptotic process, in Brain, Cell Line, Tumor (PMID 23151917)
- bafilomycin A1 inhibits the reaction [Chloroquine promotes the reaction [dactolisib results in increased apoptotic process]], in Brain, Cell Line, Tumor (PMID 23151917)
- bafilomycin A1 inhibits the reaction [dactolisib promotes the reaction [Chloroquine results in increased apoptotic process]], in Brain, Cell Line, Tumor (PMID 23151917)
- BCL2 protein inhibits the reaction [[bafilomycin A1 co-treated with dactolisib] results in increased apoptotic process], in Brain, Cell Line, Tumor (PMID 23151917)
- BCL2 protein inhibits the reaction [Chloroquine promotes the reaction [dactolisib results in increased apoptotic process]], in Brain, Cell Line, Tumor (PMID 23151917)
- BCL2 protein inhibits the reaction [dactolisib promotes the reaction [Chloroquine results in increased apoptotic process]], in Brain, Cell Line, Tumor (PMID 23151917)
- BCL2 protein inhibits the reaction [dactolisib results in increased apoptotic process], in Brain, Cell Line, Tumor (PMID 23151917)
- benzyloxycarbonylvalyl-alanyl-aspartyl fluoromethyl ketone inhibits the reaction [dactolisib promotes the reaction [Chloroquine results in increased apoptotic process]], in Brain, Cell Line, Tumor (PMID 23151917)
- CA 074 methyl ester inhibits the reaction [Chloroquine promotes the reaction [dactolisib results in increased apoptotic process]], in Brain, Cell Line, Tumor (PMID 23151917)
- CA 074 methyl ester inhibits the reaction [dactolisib promotes the reaction [Chloroquine results in increased apoptotic process]], in Brain, Cell Line, Tumor (PMID 23151917)
- Chloroquine promotes the reaction [dactolisib results in increased apoptotic process], in Brain, Cell Line, Tumor (PMID 23151917)
- dactolisib promotes the reaction [Chloroquine results in increased apoptotic process], in Brain, Cell Line, Tumor (PMID 23151917)
- dactolisib results in increased apoptotic process, in Brain, Cell Line, Tumor (PMID 23151917)
- necrostatin-1 inhibits the reaction [dactolisib promotes the reaction [Chloroquine results in increased apoptotic process]], in Brain, Cell Line, Tumor (PMID 23151917)
- pepstatin inhibits the reaction [Chloroquine promotes the reaction [dactolisib results in increased apoptotic process]], in Brain, Cell Line, Tumor (PMID 23151917)
- pepstatin inhibits the reaction [dactolisib promotes the reaction [Chloroquine results in increased apoptotic process]], in Brain, Cell Line, Tumor (PMID 23151917)
- Chloroquine inhibits the reaction [dactolisib results in increased autophagic cell death], in Urinary Bladder, Urothelium, Cell Line, Tumor (PMID 23651616)
- dactolisib results in increased autophagic cell death, in Urinary Bladder, Urothelium, Cell Line, Tumor (PMID 23651616)
- [ATG7 protein affects the reaction [dactolisib results in increased protein lipidation]] which affects autophagy, in Brain, Cell Line, Tumor (PMID 23151917)
- [[Chloroquine co-treated with dactolisib] results in increased protein lipidation] which results in increased autophagy, in Brain, Cell Line, Tumor (PMID 23151917)
- [dactolisib results in increased protein lipidation] which results in increased autophagy, in Brain, Cell Line, Tumor (PMID 23151917)
- dactolisib promotes the reaction [(+)-JQ1 compound results in increased cell death], in Blood, Cell Line, Tumor (PMID 25640480)
- dactolisib promotes the reaction [(+)-JQ1 compound results in increased cell death], in Blood, Tumor Cells, Cultured (PMID 25640480)
- dactolisib promotes the reaction [navitoclax results in increased cell death], in MCF-7 Cells (PMID 27737796)
- dactolisib promotes the reaction [navitoclax results in increased cell death], in Breast, Cell Line, Tumor (PMID 27737796)
- dactolisib promotes the reaction [TAK-165 results in increased cell death], in Breast, Cell Line, Tumor (PMID 27737796)
- dactolisib results in increased cell death, in Blood, Tumor Cells, Cultured (PMID 25640480)
- dactolisib results in increased cell death, in Breast, Cell Line, Tumor (PMID 27737796)
- dactolisib results in increased cell death, in MCF-7 Cells (PMID 27737796)
- [(+)-JQ1 compound co-treated with dactolisib] results in increased cell death, in Blood, Cell Line, Tumor (PMID 25640480)
- [(+)-JQ1 compound co-treated with dactolisib] results in increased cell death, in T-Lymphocytes, Cell Line, Tumor (PMID 25640480)
- (+)-JQ1 compound promotes the reaction [dactolisib results in increased cell death], in Blood, Tumor Cells, Cultured (PMID 25640480)
- MYC protein affects the reaction [[(+)-JQ1 compound co-treated with dactolisib] results in increased cell death], in T-Lymphocytes, Cell Line, Tumor (PMID 25640480)
- [dactolisib co-treated with EGFR protein] results in decreased cell population proliferation, in MCF-7 Cells (PMID 24758408)
- dactolisib inhibits the reaction [[EGF protein co-treated with EGFR protein] results in increased cell population proliferation], in MCF-7 Cells (PMID 24758408)
- dactolisib inhibits the reaction [EGF protein inhibits the reaction [[Tamoxifen co-treated with EGFR protein] results in decreased cell population proliferation]], in MCF-7 Cells (PMID 24758408)
- dactolisib inhibits the reaction [Estradiol results in increased cell population proliferation], in MCF-7 Cells (PMID 24758408)
- dactolisib results in decreased cell population proliferation, in MCF-7 Cells (PMID 24758408)
- dactolisib promotes the reaction [Chloroquine results in decreased cellular metabolic process], in Brain, Cell Line, Tumor (PMID 23151917)
- Chloroquine inhibits the reaction [dactolisib affects negative regulation of cell population proliferation], in Urinary Bladder, Urothelium, Cell Line, Tumor (PMID 23651616)
- dactolisib affects negative regulation of cell population proliferation, in Urinary Bladder, Urothelium, Cell Line, Tumor (PMID 23651616)
- dactolisib affects positive regulation of autophagy, in Urinary Bladder, Urothelium, Cell Line, Tumor (PMID 23651616)
- dactolisib promotes the reaction [Doxorubicin results in increased positive regulation of cell death], in Mammary Glands, Human, Cell Line, Tumor (PMID 25330770)
- dactolisib results in increased positive regulation of cell death, in Mammary Glands, Human, Cell Line, Tumor (PMID 25330770)
- 6-hydroxy-2,5,7,8-tetramethylchroman-2-carboxylic acid inhibits the reaction [[Chloroquine co-treated with dactolisib] results in increased positive regulation of lysosomal membrane permeability], in Brain, Cell Line, Tumor, Lysosomes (PMID 23151917)
- Acetylcysteine inhibits the reaction [[Chloroquine co-treated with dactolisib] results in increased positive regulation of lysosomal membrane permeability], in Brain, Cell Line, Tumor, Lysosomes (PMID 23151917)
- bafilomycin A1 inhibits the reaction [[Chloroquine co-treated with dactolisib] results in increased positive regulation of lysosomal membrane permeability], in Brain, Cell Line, Tumor, Lysosomes (PMID 23151917)
- BCL2 protein inhibits the reaction [[Chloroquine co-treated with dactolisib] results in increased positive regulation of lysosomal membrane permeability], in Brain, Cell Line, Tumor, Lysosomes (PMID 23151917)
- [Chloroquine co-treated with dactolisib] results in increased positive regulation of lysosomal membrane permeability, in Brain, Cell Line, Tumor, Lysosomes (PMID 23151917)
- dactolisib results in increased positive regulation of lysosomal membrane permeability, in Brain, Cell Line, Tumor, Lysosomes (PMID 23151917)
- ATG7 protein affects the reaction [dactolisib results in increased protein lipidation], in Brain, Cell Line, Tumor (PMID 23151917)
- bafilomycin A1 promotes the reaction [dactolisib results in increased protein lipidation], in Brain, Cell Line, Tumor (PMID 23151917)
- [Chloroquine co-treated with dactolisib] results in increased protein lipidation, in Brain, Cell Line, Tumor (PMID 23151917)
- dactolisib results in increased protein lipidation, in Brain, Cell Line, Tumor (PMID 23151917)
- [dactolisib co-treated with Chloroquine] results in increased reactive oxygen species biosynthetic process, in Brain, Cell Line, Tumor (PMID 23151917)
- dactolisib results in increased reactive oxygen species biosynthetic process, in Brain, Cell Line, Tumor (PMID 23151917)
- dactolisib affects regulation of cell cycle, in Urinary Bladder, Urothelium, Cell Line, Tumor (PMID 23651616)
- 6-hydroxy-2,5,7,8-tetramethylchroman-2-carboxylic acid inhibits the reaction [Chloroquine promotes the reaction [dactolisib affects regulation of mitochondrial membrane potential]], in Brain, Cell Line, Tumor (PMID 23151917)
- 6-hydroxy-2,5,7,8-tetramethylchroman-2-carboxylic acid inhibits the reaction [dactolisib promotes the reaction [Chloroquine affects regulation of mitochondrial membrane potential]], in Brain, Cell Line, Tumor (PMID 23151917)
- Acetylcysteine inhibits the reaction [Chloroquine promotes the reaction [dactolisib affects regulation of mitochondrial membrane potential]], in Brain, Cell Line, Tumor (PMID 23151917)
- Acetylcysteine inhibits the reaction [dactolisib promotes the reaction [Chloroquine affects regulation of mitochondrial membrane potential]], in Brain, Cell Line, Tumor (PMID 23151917)
- CA 074 methyl ester inhibits the reaction [Chloroquine promotes the reaction [dactolisib affects regulation of mitochondrial membrane potential]], in Brain, Cell Line, Tumor (PMID 23151917)
- CA 074 methyl ester inhibits the reaction [dactolisib promotes the reaction [Chloroquine affects regulation of mitochondrial membrane potential]], in Brain, Cell Line, Tumor (PMID 23151917)
- Chloroquine promotes the reaction [dactolisib affects regulation of mitochondrial membrane potential], in Brain, Cell Line, Tumor (PMID 23151917)
- dactolisib affects regulation of mitochondrial membrane potential, in Brain, Cell Line, Tumor (PMID 23151917)
- dactolisib promotes the reaction [Chloroquine affects regulation of mitochondrial membrane potential], in Brain, Cell Line, Tumor (PMID 23151917)
